Curated chemical-gene interactions, Comparative Toxicogenomics Database
Organism: Homo sapiens

The compound results in increased methylation of gene:
- ACOT9, AIRE, BMP10, CCNA1, CCNB1IP1, CD163L1, CEP85, CHD3, COX17, CSNK1A1P1, DNAAF2, GJA9-MYCBP, H2BC6, HSD17B11, JCHAIN, KCNF1, KIF7, LHFPL3, LRRC74A, MFN1, MIR128-1, MIR583, MRPS18A, MYT1, NCOR1P1, NFXL1, NMBR, NUF2, OR10Z1, PCDHA10, PCDHA9, PDE4A, PEX2, PHACTR1, PIK3C2A, PLPPR5, PRH1-PRR4, PRKACB, REG1A, RPA4, SLK, SNCA, SPINK4, STPG4, TDRKH, THUMPD3, TRIM27, TTTY5, UBXN4, UGT2B10, WDR75, ZFHX2, ZNF525 (PMID 30002397)

The compound results in decreased methylation of gene:
- C9orf57 (PMID 30002397)

Interactions in context:
- AKR1B1 protein affects the reduction of the compound (PMID 11306073)
- AKR1B1 protein affects the reduction of the compound analog (PMID 11306073)
- AKR1B1 protein results in increased reduction of the compound (PMID 9890881)

Effects on cell and tissue processes:
- the compound results in decreased cell growth, in A549 Cells (PMID 30002397)
- the compound affects regulation of respiratory gaseous exchange, in Lung (PMID 25108490)

Compound: nonanal (MeSH C008664)
